Pathway: proteasomal Pup-dependent pathway
Organism: Thermobifida fusca (strain YX)

Class: Protein degradation

Member: Proteasome-associated ATPase, gene arc (Tfu_1809), UniProt Q47NX7
  Function: ATPase which is responsible for recognizing, binding, unfolding and translocation of pupylated proteins into the bacterial 20S proteasome core particle. May be essential for opening the gate of the 20S proteasome via an interaction with its C-terminus, thereby allowing substrate entry and access to the site of proteolysis. Thus, the C-termini of the proteasomal ATPase may function like a 'key in a lock' to induce gate opening and therefore regulate proteolysis.
  Evidence for the pathway: by sequence model
Member: Pup--protein ligase, gene pafA (Tfu_1788), UniProt Q47NZ6, EC 6.3.1.19
  ATP + [prokaryotic ubiquitin-like protein]-L-glutamate + [protein]-L-lysine = ADP + phosphate + N(6)-([prokaryotic ubiquitin-like protein]-gamma-L-glutamyl)-[protein]-L-lysine.
  Evidence for the pathway: by sequence model
Member: Proteasome subunit alpha, gene prcA (Tfu_1789), UniProt Q47NZ5
  Regulation: The formation of the proteasomal ATPase ARC-20S proteasome complex, likely via the docking of the C-termini of ARC into the intersubunit pockets in the alpha-rings, may trigger opening of the gate for substrate entry. Interconversion between the open-gate and close-gate conformations leads to a dynamic regulation of the 20S proteasome proteolysis activity.
  Location: Cytoplasm
  Function: Component of the proteasome core, a large protease complex with broad specificity involved in protein degradation.
  Evidence for the pathway: by sequence model
Member: Proteasome subunit beta, gene prcB (Tfu_1790), UniProt Q47NZ4, EC 3.4.25.1
  Cleavage of peptide bonds with very broad specificity.
  Regulation: The formation of the proteasomal ATPase ARC-20S proteasome complex, likely via the docking of the C-termini of ARC into the intersubunit pockets in the alpha-rings, may trigger opening of the gate for substrate entry. Interconversion between the open-gate and close-gate conformations leads to a dynamic regulation of the 20S proteasome proteolysis activity.
  Location: Cytoplasm
  Evidence for the pathway: by sequence model
Member: Prokaryotic ubiquitin-like protein Pup, gene pup (Tfu_1791), UniProt Q47NZ3
  Function: Protein modifier that is covalently attached to lysine residues of substrate proteins, thereby targeting them for proteasomal degradation. The tagging system is termed pupylation.
  Evidence for the pathway: by sequence model
